Nitric Oxide in Plant Senescence
Role of Nitric Oxide in Plant Senescence. Adil Hussain, et al. Front Plant Sci. 2022;13:851631. PMC9022112, F1

Role of nitric oxide in fruit ripening, programmed cell death and leaf senescence. (A) NO and ROS-mediated control of programmed cell death. Plants rapidly-produce NO and various ROS in response to biotic and/or abiotic stresses leading to intrinsic execution of the target cells. NO and ROS can trigger PCD either synergistically or independently. Both NO and ROS are implicated in the hypersensitive response (HR), characterized by the execution of the infected and surrounding cells, is a well-known form of PCD in plants. However, significant cross-talk exists between NO and ROS during the establishment of HR. The establishment of HR warrants a critical balance between intracellular levels of NO and ROS. Several key proteins such as non-expressor of pathogensi-related genes 1 (NPR1), TGA1 (transcriptional activators that specifically bind to 5′-TGACG-3′), glyceraldehyde-3-phosphate dehydrorgenase (GAPDH), respiratory burst oxidase homolog D (RBOHD) are involved in HR are known to be S-nitrosated by NO or affected by the NO-ROS cross talk. NO is also known to scavenge H2O2 under certain circumstances thereby protecting plant cells from ROS-mediated damage. (B) NO-mediated regulation of senescence, seed dormancy and fruit ripening. NO affects leaf senescence by modulating phytohormones such as ABA, ET, and JA. Though the role of NO in seed ageing is not well-defined, NO is known to break seed dormancy via stimulation of ET production. NO donors and arginine (Arg) abolishes seed dormancy and stimulates germination whereas, the application of NO scavengers (such as cPTIO, L-Name, and CAN) promotes seed dormancy. NO-mediated removal of seed dormancy and promotion of germination is associated with alternations of nitrated and biotinylated proteins, ABA, JA and protein nitration. NO has also been implicated in fruit ripening. As the fruit ripens, ROS and RNS anabolic vs. catabolic rates change significantly altering the overall nitro-oxidative environment at the cellular level ultimately affecting the NO-dependent S-Nitorsation and Tyrosine Nitration events in fruit. Furthermore, NO mediated binding and chelation, S-nitrosylation of methionine adenosyl transferase (MAT), stoichiometric reduction of ACC and transcriptional regulation of several genes involved in the ethylene pathway plays an important role in fruit ripening.

Possible Homo sapiens genes, matched automatically to the figure's text: CAT, GAPDH, ACO1
